oryzalexin E synthase
EC 1.14.13.192
Class: Oxidoreductases > Acting on paired donors, with incorporation or reduction of molecular oxygen > With NADH or NADPH as one donor, and incorporation of one atom of oxygen into the other donor
Systematic name: ent-sandaracopimaradien-3beta-ol,NADPH:oxygen oxidoreductase (oryzalexin E forming)
Also called: CYP76M6

[Reaction]
  ent-sandaracopimaradien-3beta-ol + NADPH + H+ + O2 = oryzalexin E + NADP+ + H2O

[Reactions in KEGG]
  ent-Sandaracopimaradien-3beta-ol + [Reduced NADPH---hemoprotein reductase] + Oxygen <=> Oryzalexin E + [Oxidized NADPH---hemoprotein reductase] + H2O (R11657)

[Substrates]
  ent-sandaracopimaradien-3beta-ol; NADPH; H+; O2

[Products]
  oryzalexin E; NADP+; H2O

[Comment]
  A heme-thiolate protein (cytochrome P-450). Isolated from Oryza sativa (rice). Oryzalexin E is a phytoalexin.

[History]
  EC 1.14.13.192 created 2014

[References]
  Wu Y et al. Picking sides: distinct roles for CYP76M6 and CYP76M8 in rice oryzalexin biosynthesis. Biochem. J. 454 (2013) 209-16. PMID:23795884
